Organism: Pseudomonas aeruginosa PAO1
Location: Cytoplasmic
General function: protein secretion by the type III secretion system, chaperone-mediated protein complex assembly, response to stress
Specific function: protein binding

Gene Ontology:
Function: protein binding
Process: protein secretion by the type III secretion system; chaperone-mediated protein complex assembly; response to stress

Protein: regulatory protein PcrH (pcrH, PA1707)